# Daunorubicin hydrochloride (JP19/USP)
KEGG drug D01264
Also called: Cerubidine (TN)

Properties:
  Formula: C27H29NO10. HCl
  Exact mass: 563.1558
  Mol weight: 563.98

Efficacy:
  Antineoplastic, Topoisomerase II inhibitor

Diseases:
  Acute nonlymphocytic leukemia, myelogenous
  Acute lymphocytic leukemia

Targets:
  TOP2

Class:
  Antineoplastic
  DG01682  Anthracycline antineoplastic
  DG01529  Topoisomerase inhibitor
  DG01527  Topoisomerase II inhibitor

Classification:
  Anatomical Therapeutic Chemical (ATC) classification > L ANTINEOPLASTIC AND IMMUNOMODULATING AGENTS > L01 ANTINEOPLASTIC AGENTS > L01D CYTOTOXIC ANTIBIOTICS AND RELATED SUBSTANCES > L01DB Anthracyclines and related substances > L01DB02 Daunorubicin
  USP drug classification > Antineoplastics > Molecular Target Inhibitors > Topoisomerase Inhibitors > Daunorubicin
  Therapeutic category of drugs in Japan > 4  Agents affecting cellular function > 42  Antineoplastics > 423  Antibiotics > 4235  Anthracycline antibiotics
  Drug groups > Antineoplastic > DG01682  Anthracycline antineoplastic > DG00697  Daunorubicin
  Drug groups > Antineoplastic > DG01529  Topoisomerase inhibitor > DG01527  Topoisomerase II inhibitor > DG00697  Daunorubicin
  Target-based classification of drugs > Enzymes > Isomerases (EC5) > DNA topoisomerase > TOP2
  Drugs listed in the Japanese Pharmacopoeia > Chemicals

Comment:
  Therapeutic category: 4235
  ATC code: L01DB02
  Chemical structure group: DG00697
  Product (DG00697): D01264<JP/US>
  Product (mixture): D11390<JP/US>

Cross-references:
  CAS: 23541-50-6
  PubChem: 7848327
  ChEBI: 31456
  LigandBox: D01264
  J-GLOBAL: J231.607B
